MetaCyc pathway class: Melatonin Degradation

ModelSEED biochemistry holds 14 reactions in this class.

Broader classes: Hormone Degradation; Degradation/Utilization/Assimilation

Pathways whose reactions all fall in this class (3):
- melatonin degradation I (7 reactions)
- melatonin degradation II (4 reactions)
- melatonin degradation III (3 reactions)